# GEMIN4-HDAC11 complex

Organism: Homo sapiens
Source: CORUM
Cell line: human CEM T cells, HeLa cells
Purification: western blot; Identification by mass spectrometry; flag tag
Reference: PMID 23752268

HDAC11 is involved in mRNA splicing and functionally associates with the SMN complex. Downregulation of HDAC11 in T cells causes a functional U12-type splicing defect, resulting in mis-splicing of the ATXN10 gene. Gemin4 is described as part of SMN sub-network (PMID: 23752268).

Subunits (2):
- HDAC11 (histone deacetylase 11): Histone deacetylase 11
- GEMIN4 (gem nuclear organelle associated protein 4): Gem-associated protein 4

Functions: SMN complex; histone deacetylase binding; regulation of RNA splicing
Drugs: The CEM T cell line was used due to its relevance as a model in immune response, viral infection, and cancers, such as T- and B-cell malignancies, for which the HDAC inhibitor drugs vorinostat and romidepsin are currently being employed for treatment (PMID: 23752268).
